RHEA:34007: 7-dehydrodesmosterol + S-adenosyl-L-methionine = 5-dehydroepisterol + S-adenosyl-L-homocysteine + H(+)

Left side:
- 7-dehydrodesmosterol: CHEBI:27910; formula C27H42O, charge 0; SMILES CC(C)=CCC[C@@H](C)[C@H]1CC[C@H]2C3=CC=C4C[C@@H](O)CC[C@]4(C)[C@H]3CC[C@]12C
- S-adenosyl-L-methionine [S-adenosyl-L-methionine zwitterion]: CHEBI:59789; formula C15H23N6O5S, charge 1; SMILES C[S+](CC[C@H]([NH3+])C(=O)[O-])C[C@H]1O[C@@H](n2cnc3c(N)ncnc32)[C@H](O)[C@@H]1O
Right side:
- 5-dehydroepisterol [ergosta-5,7,24(28)-trien-3β-ol]: CHEBI:52972; formula C28H44O, charge 0; SMILES C=C(CC[C@@H](C)[C@H]1CC[C@H]2C3=CC=C4C[C@@H](O)CC[C@]4(C)[C@H]3CC[C@]12C)C(C)C
- S-adenosyl-L-homocysteine [S-adenosyl-L-homocysteine zwitterion]: CHEBI:57856; formula C14H20N6O5S, charge 0; SMILES Nc1ncnc2c1ncn2[C@@H]1O[C@H](CSCC[C@H]([NH3+])C(=O)[O-])[C@@H](O)[C@H]1O
- H(+) [hydron]: CHEBI:15378; formula H, charge 1; SMILES [H+]
Reaction SMILES (left to right): [H][C@@]12CC[C@]([H])([C@H](C)CCC=C(C)C)[C@@]1(C)CC[C@@]1([H])/C2=C\C=C2\C[C@@H](O)CC[C@@]21C.C[S+](CC[C@H]([NH3+])C(=O)[O-])C[C@H]1O[C@@H](N2C=NC3=C2N=CN=C3N)[C@H](O)[C@@H]1O>>[H][C@@]12CC[C@]([H])([C@H](C)CCC(=C)C(C)C)[C@@]1(C)CC[C@@]1([H])/C2=C\C=C2\C[C@@H](O)CC[C@@]21C.NC1=NC=NC2=C1N=CN2[C@@H]1O[C@H](CSCC[C@H]([NH3+])C(=O)[O-])[C@@H](O)[C@H]1O.[H+]
Status: approved, chemically balanced.
